Gene set: LONG_PYE-1_FE_UP
Species: Arabidopsis thaliana
Database: PlantGSEA
Description: Up-Genes affected in pye-1 mutants by –Fe..--Microarry analysis of wild-type and pye-1 mutants after 24 hours of exposure to +Fe or –Fe media. (Table S3 PubmedID:20675571)
Collection: Literature

Genes (110):
4CL1, 4CL2, ADH1, AGC2-1, AT1G07500, AT1G18910, AT1G47400, AT1G69050, AT1G73120, AT1G74450, AT1G76800, AT1G77280, AT1G80360, AT2G05830, AT2G21640, AT2G41480, AT2G42750, AT2G45590, AT3G01350, AT3G01490, AT3G06890, AT3G07720, AT3G10040, AT3G12900, AT3G17770,
AT3G27220, AT3G48450, AT3G51540, AT3G56360, AT3G58060, AT3G61410, AT3G61930, AT4G09110, AT4G19370, AT4G24110, AT4G25030, AT4G29780, AT4G33070, AT5G02580, AT5G05250, AT5G15120, AT5G15190, AT5G25840, AT5G38820, AT5G44730, AT5G51010, AT5G60280, AT5G62420, AtCDC48B, ATPMEPCRB,
BCS1, BEN1, BETA-OHASE 1, BGLU42, BHLH101, bHLH39, BSK10, BTS, CDI, CGLD27, CML38, COBL6, COPT2, CYP707A3, CYP82C4, DOF2, FRD3, FRO3, GID1A, GRF11, GSTL1, HMA3, HSP90.1, IRT1, IRT2,
LBD41, LEP, MAPKKK16, MP, MTPA2, MYB10, MYB72, NAC13, NAS1, NAS4, NET3A, NRAMP4, OFP13, OPT3, ORG1, PAL2, PAP7, PFK1, PGR5-LIKE A, PMZ, PP2-A8, PSY1, PUB19, RBOHA, RBOHD,
SAM1, SFH3, SUS1, SUS4, UGT75B2, UMAMIT41, WAKL4, XTH2, ZF2, ZIF1
